One subsystem of iCstr1054FB23 (BioModels MODEL2304270001), a genome-scale metabolic model of Corynebacterium striatum: 202 reactions and 216 genes (part 2 of 2).

reaction | equation | compartment | EC | gene rule | PMID
Isochorismate synthase | Chorismate <=> Isochorismate | default | 5.4.4.2 | I6I11_01875 | -
Histidinol-phosphatase | H2O + L-Histidinol phosphate => L-Histidinol + Phosphate | default | 3.1.3.15 | I6I11_13235 or I6I11_04470 | -
Malate dehydrogenase | L-Malate + NAD+ <=> H+ + NADH + Oxaloacetate | default | 1.1.1.299, 1.1.1.37 | I6I11_05540 or I6I11_05865 | -
Phosphoenolpyruvate carboxykinase (GTP) | GTP + Oxaloacetate => CO2 + GDP + Phosphoenolpyruvate | default | 4.1.1.32 | I6I11_07975 | -
Enolase | D-Glycerate 2-phosphate <=> H2O + Phosphoenolpyruvate | default | 4.2.1.11 | I6I11_00575 | -
Pyruvate kinase | ADP + H+ + Phosphoenolpyruvate => ATP + Pyruvate | default | 2.7.1.40 | I6I11_04415 | -
Acetylornithine deacetylase | N2-Acetyl-L-ornithine + H2O => Acetate + L-Ornithine | default | 3.5.1.14, 3.5.1.16 | I6I11_12265 or I6I11_13285 or I6I11_05615 | -
Ornithine carbamoyltransferase | Carbamoyl phosphate + L-Ornithine <=> L-Citrulline + H+ + Phosphate | default | 2.1.3.3 | I6I11_02835 | -
Argininosuccinate synthase | L-Aspartate + ATP + L-Citrulline => AMP + N(omega)-(L-Arginino)succinate + H+ + Diphosphate | default | 6.3.4.5 | I6I11_02825 | -
Argininosuccinate lyase | N(omega)-(L-Arginino)succinate <=> L-Arginine + Fumarate | default | 4.3.2.1 | I6I11_02820 | -
Arginine deiminase | L-Arginine + H2O => L-Citrulline + Ammonium | default | 3.5.3.6 | I6I11_12735 | -
Arginase | L-Arginine + H2O => L-Ornithine + Urea | default | 3.5.3.1 | - | -
Ornithine Decarboxylase | H+ + L-Ornithine => CO2 + Putrescine | default | 4.1.1.17 | I6I11_11260 | -
Adenylosuccinate lyase | (S)-2-[5-Amino-1-(5-phospho-D-ribosyl)imidazole-4-carboxamido]succinate <=> 5-Amino-1-(5-Phospho-D-ribosyl)imidazole-4-carboxamide + Fumarate | default | 4.3.2.2 | I6I11_06750 | -
Fumarase | Fumarate + H2O <=> L-Malate | default | 4.2.1.2 | I6I11_00735 | -
Acyl Carrier Protein Synthase | CoA + H2O => 2 H+ + Pantetheine 4'-phosphate + Adenosine 3',5'-bisphosphate | default | 3.6.1.- | I6I11_10365 | -
Adenylate kinase | AMP + ATP <=> 2 ADP | default | 2.7.4.3 | I6I11_11640 | -
ATP phosphoribosyltransferase | ATP + 5-Phospho-alpha-D-ribose 1-diphosphate + 6 H+ => Diphosphate + 1-(5-Phosphoribosyl)-ATP | default | 2.4.2.17 | I6I11_02445 | -
Phosphoribosyl-ATP pyrophosphatase | H2O + 1-(5-Phosphoribosyl)-ATP => 7 H+ + Diphosphate + 1-(5-Phosphoribosyl)-AMP | default | 3.6.1.31 | I6I11_02440 | -
Phosphoribosyl-AMP cyclohydrolase | H2O + 1-(5-Phosphoribosyl)-AMP => 1-(5-Phosphoribosyl)-5-[(5-phosphoribosylamino)methylideneamino]imidazole-4-carboxamide | default | 3.5.4.19 | I6I11_04435 | -
1-(5-phosphoribosyl)-5-[(5-phosphoribosylamino)methylideneamino)imidazole-4-carboxamide isomerase | 1-(5-Phosphoribosyl)-5-[(5-phosphoribosylamino)methylideneamino]imidazole-4-carboxamide <=> 5-[(5-phospho-1-deoxyribulos-1-ylamino)methylideneamino]-1-(5-phosphoribosyl)imidazole-4-carboxamide | default | 5.3.1.16 | I6I11_04450 | -
Imidazole-glycerol-3-phosphate synthase | L-Glutamine + 5-[(5-phospho-1-deoxyribulos-1-ylamino)methylideneamino]-1-(5-phosphoribosyl)imidazole-4-carboxamide => 5-Amino-1-(5-Phospho-D-ribosyl)imidazole-4-carboxamide + D-erythro-1-(Imidazol-4-yl)glycerol 3-phosphate + L-Glutamate + H+ | default | 2.4.2.-, 4.1.3.- | I6I11_04440 and I6I11_04455 | -
Imidazoleglycerol-phosphate dehydratase | D-erythro-1-(Imidazol-4-yl)glycerol 3-phosphate => H2O + 3-(Imidazol-4-yl)-2-oxopropyl phosphate | default | 4.2.1.19 | I6I11_04470 | -
Catalase | 2 Hydrogen peroxide => 2 H2O + O2 | default | 1.11.1.21, 1.11.1.6 | I6I11_10200 | -
Diaminopimelate epimerase | LL-2,6-Diaminoheptanedioate <=> Meso-2,6-Diaminoheptanedioate | default | 5.1.1.7 | I6I11_03805 | -
Diaminopimelate decarboxylase | Meso-2,6-Diaminoheptanedioate + H+ => CO2 + L-Lysine | default | 4.1.1.20 | I6I11_01305 | -
Lysine decarboxylase | H+ + L-Lysine => 1,5-Diaminopentane + CO2 | default | 4.1.1.18 | I6I11_01015 | -
Dihydroxy-acid dehydratase (2,3-dihydroxy-3-methylbutanoate) | (R)-2,3-Dihydroxy-3-methylbutanoate => 3-Methyl-2-oxobutanoate + H2O | default | 4.2.1.9 | I6I11_01710 | -
Dihydroxy-acid dehydratase (2,3-dihydroxy-3-methylpentanoate) | (R)-2,3-Dihydroxy-3-methylpentanoate => (S)-3-Methyl-2-oxopentanoate + H2O | default | 4.2.1.9 | I6I11_01710 | -
2 Methylprop 2 enoyl CoA  2 Methylbut 2 enoyl CoA | Trans-2-Methylbut-2-enoyl-CoA + H2O => (S)-3-Hydroxy-2-methylbutyryl-CoA | default | 4.2.1.17 | I6I11_07065 or I6I11_08685 or I6I11_08695 or I6I11_00350 | -
3 hydroxyacyl CoA dehydrogenase  2 Methylacetoacetyl CoA | (S)-3-Hydroxy-2-methylbutyryl-CoA + NAD+ <=> 2-Methyl-3-acetoacetyl-CoA + H+ + NADH | default | 1.1.1.178, 1.1.1.35 | I6I11_12560 or I6I11_00375 or I6I11_05885 | -
2-Methylacetyl-CoA thiolase | 2-Methyl-3-acetoacetyl-CoA + CoA => Acetyl-CoA + Propanoyl-CoA | default | 2.3.1.16, 2.3.1.9 | I6I11_06710 or I6I11_00340 | -
Propionyl-CoA carboxylase | ATP + Bicarbonate + Propanoyl-CoA => ADP + H+ + (S)-Methylmalonyl-CoA + Phosphate | default | 6.4.1.3 | I6I11_12325 and I6I11_12370 | -
Ferrochelatase | Fe2+ + Protoporphyrin => 2 H+ + Protoheme C34H30FeN4O4 | default | 4.99.1.1 | I6I11_02365 | -
Heme O synthase | Farnesyl diphosphate + H2O + Protoheme C34H30FeN4O4 => Heme O C49H56FeN4O5 + Diphosphate | default | 2.5.1.- | I6I11_02235 | -
Glycerol 3 phosphate dehydrogenase  NAD | Dihydroxyacetone phosphate + H+ + NADH <=> Glycerol 3-phosphate + NAD+ | default | 1.1.1.8, 1.1.1.94 | I6I11_01985 | -
Glutamine phosphoribosyldiphosphate amidotransferase | L-Glutamine + H2O + 5-Phospho-alpha-D-ribose 1-diphosphate => L-Glutamate + Diphosphate + 5-Phospho-beta-D-ribosylamine | default | 2.4.2.14 | I6I11_06685 | -
Gluconokinase | ATP + D-Gluconate <=> 6-Phospho-D-gluconate + ADP + H+ | default | 2.7.1.12 | - | -
Phosphogluconate dehydrogenase | 6-Phospho-D-gluconate + NADP+ => CO2 + NADPH + D-Ribulose 5-phosphate | default | 1.1.1.351, 1.1.1.44 | I6I11_02610 | -
3,4-Dihydroxy-2-butanone-4-phosphate synthase | D-Ribulose 5-phosphate => 3,4-dihydroxy-2-butanone 4-phosphate + Formate + H+ | default | 4.1.99.12 | - | -
Riboflavin synthase | 4-(1-D-Ribitylamino)-5-aminouracil + 3,4-dihydroxy-2-butanone 4-phosphate => 6,7-Dimethyl-8-(1-D-ribityl)lumazine + 2 H2O + Phosphate + H+ | default | 2.5.1.78, 2.5.1.9 | I6I11_02160 | -
Riboflavin synthase | 2 6,7-Dimethyl-8-(1-D-ribityl)lumazine + 2 H+ => 4-(1-D-Ribitylamino)-5-aminouracil + Riboflavin | default | 2.5.1.9 | I6I11_02150 | -
Riboflavin kinase | ATP + Riboflavin + H+ => ADP + FMN C17H19N4O9P | default | 2.7.1.26 | I6I11_03985 | -
FMN adenylyltransferase | ATP + FMN C17H19N4O9P + H+ => FAD + Diphosphate | default | 2.7.7.2 | I6I11_03985 | -
FMN reductase | FMN C17H19N4O9P + NADH => Reduced FMN + NAD+ + H+ | default | 1.5.1.-, 1.5.1.36, 1.5.1.39, 1.5.1.41, 1.5.1.42 | I6I11_09680 or I6I11_03120 | -
Ribulose 5-phosphate 3-epimerase | D-Ribulose 5-phosphate <=> D-Xylulose 5-phosphate | default | 5.1.3.1 | I6I11_02140 | -
GTP cyclohydrolase II (25drapp) | GTP + 3 H2O => 2,5-Diamino-6-(ribosylamino)-4-(3H)-pyrimidinone 5'-phosphate + Formate + 2 H+ + Diphosphate | default | 3.5.4.25 | I6I11_02155 | -
Diaminohydroxyphosphoribosylaminopryrimidine deaminase (25drapp) | 2,5-Diamino-6-(ribosylamino)-4-(3H)-pyrimidinone 5'-phosphate + H2O + H+ => 5-Amino-6-(5'-phosphoribosylamino)uracil + Ammonium | default | 3.5.4.26 | I6I11_02145 or I6I11_03320 | -
5-amino-6-(5-phosphoribosylamino)uracil reductase | 5-Amino-6-(5'-phosphoribosylamino)uracil + H+ + NADPH => 5-Amino-6-(5'-phosphoribitylamino)uracil + NADP+ | default | 1.1.1.193 | I6I11_02145 or I6I11_03320 | -
Pyrimidine phosphatase | 5-Amino-6-(5'-phosphoribitylamino)uracil + H2O => 4-(1-D-Ribitylamino)-5-aminouracil + Phosphate | default | 3.1.3.-, 3.1.3.104 | I6I11_00285 | -
Hydroxypyruvate reductase (NADH) | H+ + Hydroxypyruvate + NADH => (R)-Glycerate + NAD+ | default | 1.1.1.26, 1.1.1.29, 1.1.1.81 | I6I11_05730 | -
Glycerate kinase | ATP + (R)-Glycerate => 3-Phospho-D-glycerate + ADP + H+ | default | 2.7.1.31 | I6I11_03425 or I6I11_04390 | -
Phosphoglycerate dehydrogenase | 3-Phospho-D-glycerate + NAD+ => 3-Phosphohydroxypyruvate + H+ + NADH | default | 1.1.1.95 | I6I11_01845 | -
Phosphoglycerate mutase | D-Glycerate 2-phosphate <=> 3-Phospho-D-glycerate | default | 5.4.2.1, 5.4.2.11, 5.4.2.12 | I6I11_08195 or I6I11_10870 or I6I11_11015 or I6I11_05690 | -
Glycerate kinase | ATP + (R)-Glycerate => D-Glycerate 2-phosphate + ADP + H+ | default | 2.7.1.165, 2.7.1.31 | I6I11_03425 or I6I11_04390 | -
Hydroxypyruvate reductase (NADPH) | H+ + Hydroxypyruvate + NADPH => (R)-Glycerate + NADP+ | default | 1.1.1.79, 1.1.1.81 | I6I11_05730 | -
Homoserine dehydrogenase (NADPH) | L-Homoserine + NADP+ <=> L-Aspartate 4-semialdehyde + H+ + NADPH | default | 1.1.1.3 | I6I11_01310 | -
Aspartate-semialdehyde dehydrogenase | L-Aspartate 4-semialdehyde + NADP+ + Phosphate <=> 4-Phospho-L-aspartate + H+ + NADPH | default | 1.2.1.11 | I6I11_10175 | -
Aspartate kinase | L-Aspartate + ATP <=> 4-Phospho-L-aspartate + ADP | default | 2.7.2.4 | I6I11_10170 | -
Homoserine kinase | ATP + L-Homoserine => ADP + H+ + O-Phospho-L-homoserine | default | 2.7.1.39 | I6I11_01315 | -
Threonine synthase | H2O + O-Phospho-L-homoserine => Phosphate + L-Threonine | default | 4.2.3.1 | I6I11_05000 | -
Threonine aldolase | L-Threonine => Acetaldehyde + Glycine | default | 4.1.2.48, 4.1.2.5 | I6I11_11890 | -
Alcohol dehydrogenase  reverse rxn  acetaldehyde   ethanol | Acetaldehyde + H+ + NADH <=> Ethanol + NAD+ | default | 1.1.1.1, 1.1.1.71 | I6I11_00535 or I6I11_01660 or I6I11_03615 | -
Alcohol dehydrogenase (ethanol) | Ethanol + NAD+ <=> Acetaldehyde + H+ + NADH | default | 1.1.1.1, 1.1.1.71 | I6I11_00535 | -
Alcohol dehydrogenase (ethanol, NADP) | Ethanol + NADP+ <=> Acetaldehyde + H+ + NADPH | default | 1.1.1.1, 1.1.1.184, 1.1.1.2, 1.1.1.21, 1.1.1.71 | I6I11_01660 | -
Aldehyde dehydrogenase (acetaldehyde, NAD) | Acetaldehyde + H2O + NAD+ => Acetate + 2 H+ + NADH | default | 1.2.1.3, 1.2.1.5 | I6I11_07350 or I6I11_08925 or I6I11_12775 | -
Aldehyde dehydrogenase (acetaldehyde, NADP) | Acetaldehyde + H2O + NADP+ => Acetate + 2 H+ + NADPH | default | 1.2.1.-, 1.2.1.4, 1.2.1.5 | I6I11_07350 or I6I11_08925 | -
L-threonine deaminase | L-Threonine => 2-Oxobutanoate + Ammonium | default | 4.3.1.19 | I6I11_03680 or I6I11_04540 | -
IMP dehydrogenase | H2O + IMP + NAD+ => H+ + NADH + Xanthosine 5'-phosphate | default | 1.1.1.205 | I6I11_01855 or (I6I11_11855 and I6I11_11860) | -
Isopentenyl-diphosphate D-isomerase | Isopentenyl diphosphate <=> Dimethylallyl diphosphate | default | 5.3.3.2 | I6I11_05545 | -
Dimethylallyltranstransferase | Dimethylallyl diphosphate + Isopentenyl diphosphate => Geranyl diphosphate + Diphosphate | default | 2.5.1.1 | I6I11_04735 | -
Geranyltranstransferase | Geranyl diphosphate + Isopentenyl diphosphate => Farnesyl diphosphate + Diphosphate | default | 2.5.1.10 | I6I11_00650 | -
Decaprenyl synthase | Farnesyl diphosphate + 7 Isopentenyl diphosphate => All trans Decaprenyl diphosphate + 7 Diphosphate | default | 2.5.1.91 | - | -
Farnesyltranstransferase | Farnesyl diphosphate + Isopentenyl diphosphate => Geranylgeranyl diphosphate + Diphosphate | default | 2.5.1.29 | I6I11_04735 | -
Octaprenyl pyrophosphate synthase | Farnesyl diphosphate + 5 Isopentenyl diphosphate + H+ => All-trans-Octaprenyl diphosphate + 5 Diphosphate | default | 2.5.1.90 | - | -
3-isopropylmalate dehydrogenase | 3-Carboxy-2-hydroxy-4-methylpentanoate + NAD+ => 3-Carboxy-4-methyl-2-oxopentanoate + H+ + NADH | default | 1.1.1.85 | I6I11_01850 | -
2-Oxo-4-methyl-3-carboxypentanoate decarboxylation | 3-Carboxy-4-methyl-2-oxopentanoate + H+ => 4-Methyl-2-oxopentanoate + CO2 | default | 1.1.1.85 | none (spontaneous) | -
3-isopropylmalate dehydratase | 3-Carboxy-2-hydroxy-4-methylpentanoate <=> 2-Isopropylmaleate + H2O | default | 4.2.1.33 | I6I11_01965 and I6I11_01970 | -
Mannose 1 phosphate guanylyltransferase | GTP + H+ + D-Mannose 1-phosphate => GDP-D-mannose + Diphosphate | default | 2.7.7.13 | I6I11_12920 | -
Nucleoside-triphosphatase (ATP) | ATP + H2O => ADP + H+ + Phosphate | default | 3.6.1.15, 3.6.1.3, 3.6.1.5, 3.6.1.8, 3.6.3.1, 3.6.3.10, 3.6.3.11, 3.6.3.12, 3.6.3.14, 3.6.3.15, 3.6.3.16, 3.6.3.17, 3.6.3.18, 3.6.3.19, 3.6.3.2, 3.6.3.20, 3.6.3.21, 3.6.3.22, 3.6.3.23, 3.6.3.24, 3.6.3.25, 3.6.3.26, 3.6.3.27, 3.6.3.28, 3.6.3.29, 3.6.3.3, 3.6.3.30, 3.6.3.31, 3.6.3.32, 3.6.3.33, 3.6.3.34, 3.6.3.35, 3.6.3.36, 3.6.3.37, 3.6.3.38, 3.6.3.39, 3.6.3.4, 3.6.3.40, 3.6.3.41, 3.6.3.42, 3.6.3.43, 3.6.3.44, 3.6.3.46, 3.6.3.47, 3.6.3.48, 3.6.3.49, 3.6.3.5, 3.6.3.50, 3.6.3.51, 3.6.3.52, 3.6.3.53, 3.6.3.54, 3.6.3.6, 3.6.3.7, 3.6.3.8, 3.6.3.9, 3.6.4.1, 3.6.4.10, 3.6.4.11, 3.6.4.12, 3.6.4.13, 3.6.4.2, 3.6.4.3, 3.6.4.4, 3.6.4.5, 3.6.4.6, 3.6.4.7, 3.6.4.8, 3.6.4.9 | I6I11_07370 or I6I11_13050 | -
6-phosphogluconolactonase | 6-phospho-D-glucono-1,5-lactone + H2O => 6-Phospho-D-gluconate + H+ | default | 3.1.1.31 | I6I11_02210 | -
Phosphoglycolate phosphatase | 2-Phosphoglycolate + H2O => Glycolate + Phosphate | default | 3.1.3.18 | I6I11_05100 | -
Glycolate oxidase | Glycolate + O2 => Glyoxylate + Hydrogen peroxide | default | 1.1.3.15 | I6I11_01145 | -
Phosphomannomutase | D-Mannose 1-phosphate <=> D-Mannose 6-phosphate | default | 5.4.2.8 | I6I11_12940 or I6I11_05160 | -
Sulfate adenylyltransferase | ATP + H+ + Sulfate => Adenosine 5'-phosphosulfate + Diphosphate | default | 2.7.7.4 | I6I11_07420 and I6I11_07425 | -
Sucrose hydrolyzing enzyme | H2O + Sucrose => D-Fructose + D-Glucose | default | 2.4.1.10, 2.4.1.4, 2.4.1.9, 3.2.1.10, 3.2.1.20, 3.2.1.26, 3.2.1.48 | I6I11_11455 | -
Hexokinase (D-glucose:ATP) | ATP + D-Glucose => ADP + D-Glucose 6-phosphate + H+ | default | 2.7.1.1, 2.7.1.2 | I6I11_03390 or I6I11_04775 | -
Glucose-6-phosphate phosphatase | D-Glucose 6-phosphate + H2O => D-Glucose + Phosphate | default | 3.1.3.58, 3.1.3.9 | I6I11_03390 | -
1D-myo-inositol-3-phosphate lyase (isomerizing) | D-Glucose 6-phosphate <=> 1D-myo-Inositol 3-phosphate | default | 5.5.1.4 | - | -
1D-myo-Inositol 3-phosphate phosphohydrolase | H2O + 1D-myo-Inositol 3-phosphate => Myo-Inositol + Phosphate | default | 3.1.3.25 | I6I11_13500 or I6I11_03385 or I6I11_04445 | -
Phosphoglucomutase | D-Glucose 1-phosphate <=> D-Glucose 6-phosphate | default | 5.4.2.2, 5.4.2.5, 5.4.2.8 | I6I11_02435 or I6I11_06480 | -
Xanthosine hydrolase | H2O + Xanthosine => D-Ribose + Xanthine | default | 3.2.2.1 | I6I11_03450 | -
Xanthine phosphoribosyltransferase | 5-Phospho-alpha-D-ribose 1-diphosphate + Xanthine => Diphosphate + Xanthosine 5'-phosphate | default | 2.4.2.22, 2.4.2.8 | I6I11_07025 or I6I11_09600 | -
ATP maintenance requirement | ATP + H2O => ADP + H+ + Phosphate | default | 3.6.1.15, 3.6.1.3, 3.6.1.5, 3.6.1.8, 3.6.3.1, 3.6.3.10, 3.6.3.11, 3.6.3.12, 3.6.3.14, 3.6.3.15, 3.6.3.16, 3.6.3.17, 3.6.3.18, 3.6.3.19, 3.6.3.2, 3.6.3.20, 3.6.3.21, 3.6.3.22, 3.6.3.23, 3.6.3.24, 3.6.3.25, 3.6.3.26, 3.6.3.27, 3.6.3.28, 3.6.3.29, 3.6.3.3, 3.6.3.30, 3.6.3.31, 3.6.3.32, 3.6.3.33, 3.6.3.34, 3.6.3.35, 3.6.3.36, 3.6.3.37, 3.6.3.38, 3.6.3.39, 3.6.3.4, 3.6.3.40, 3.6.3.41, 3.6.3.42, 3.6.3.43, 3.6.3.44, 3.6.3.46, 3.6.3.47, 3.6.3.48, 3.6.3.49, 3.6.3.5, 3.6.3.50, 3.6.3.51, 3.6.3.52, 3.6.3.53, 3.6.3.54, 3.6.3.6, 3.6.3.7, 3.6.3.8, 3.6.3.9, 3.6.4.1, 3.6.4.10, 3.6.4.11, 3.6.4.12, 3.6.4.13, 3.6.4.2, 3.6.4.3, 3.6.4.4, 3.6.4.5, 3.6.4.6, 3.6.4.7, 3.6.4.8, 3.6.4.9 | - | -
ADPglucose diphosphatase | ADPglucose + H2O => AMP + D-Glucose 1-phosphate + 2 H+ | default | 3.6.1.13, 3.6.1.21, 3.6.1.9 | - | -
UTP-glucose-1-phosphate uridylyltransferase (irreversible) | D-Glucose 1-phosphate + H+ + UTP => Diphosphate + UDPglucose | default | 2.7.7.64, 2.7.7.9 | I6I11_00150 | -
Glucose-1-phosphate adenylyltransferase | ATP + D-Glucose 1-phosphate + H+ => ADPglucose + Diphosphate | default | 2.7.7.27 | I6I11_01055 | -
L-asparaginase | L-Asparagine + H2O => L-Aspartate + Ammonium | default | 3.5.1.1, 3.5.1.38, 3.5.5.4 | I6I11_04600 | -
Asparagine synthase (glutamine-hydrolysing) | L-Aspartate + ATP + L-Glutamine + H2O => AMP + L-Asparagine + L-Glutamate + H+ + Diphosphate | default | 6.3.5.4 | I6I11_04835 | -
Phosphoribosylaminoimidazolesuccinocarboxamide synthase | 5-amino-1-(5-phospho-D-ribosyl)imidazole-4-carboxylate + L-Aspartate + ATP => (S)-2-[5-Amino-1-(5-phospho-D-ribosyl)imidazole-4-carboxamido]succinate + ADP + 2 H+ + Phosphate | default | 6.3.2.6 | I6I11_06745 | -

Subsystem: Biosynthesis of secondary metabolites